MNXR196549: RXN-10426.c

Reaction: 2-oxo-2H-pyran-4,6-dicarboxylate + H(+) + chloride = 6-chloro-2-hydroxy-4-carboxymuconate-6-semialdehyde
Mass and charge balanced.
Compounds:
- 2-oxo-2H-pyran-4,6-dicarboxylate (MNXM1211; chebi:58304), C7H2O6, charge -2, SMILES O=C1C=C(C(=O)[O-])C=C(C(=O)[O-])O1
- H(+) (MNXM1; mnx:PROTON), H, charge 1, SMILES [H+]
- chloride (MNXM735978; chebi:17996), Cl, charge -1, SMILES [Cl-]
- 6-chloro-2-hydroxy-4-carboxymuconate-6-semialdehyde (MNXM1363486; seedM:cpd22896), C7H3ClO6, charge -2, SMILES O=C(Cl)CC(=CC(=O)C(=O)[O-])C(=O)[O-]

The same reaction in each source database:
- ModelSEED rxn20900 (RXN-10426.c): 6-chloro-2-hydroxy-4-carboxymuconate-6-semialdehyde = H+ + Cl- + 2-Pyrone-4,6-dicarboxylate
